SynGO synapse annotation of tweek
GO-CAM causal activity model. Organism: Drosophila melanogaster.
Rationale: The authors use a screen to identify proteins in Drosophila melanogaster that carry random chemically induced (EMS) mutations that affect synaptic transmission in photoreceptors. This led to the identification of tweek. To demonstrate that tweek is involved in endocytosis, the authors used neuromuscular junctions from third instar larvae. In figure 3C/D they demonstrate that tweek mutants have decreased uptake of the dye FM1-43 into the presynaptic terminal in response to a 10Hz stimulation. Uptake of FM1-43 is well established as a measure of synaptic vesicle endocytosis. In figure 3E/F they use siRNA to knock down tweek, which also leads to decreased FM1-43 uptake.. Experimental description: From results, "To identify proteins that affect synaptic transmission and plasticity, we performed genetic screens using eyFLP technology ( Newsome et al., 2000; Stowers and Schwarz, 1999 ; Verstreken et al., 2003). These screens allow us to identify flies that carry random chemically induced (EMS) mutations that affect synaptic transmission in photoreceptors, circumventing the organismal lethality associated with these mutations. Flies with mutant eyes were screened by recording electroretinograms (ERGs)...".
Gene products: tweek

Annotated activities:
1. activity of tweek [RNAi, electrophysiology assay, genetically encoded fluorescent electrophysiology assay, knockout: PMID 19640479]
   part of: regulation of synaptic vesicle endocytosis (occurs in neuromuscular junction) [PMID 19640479]